A mathematical model


Species
- ADP: initial 0
- ATP: initial 10
- BPG: initial 0
- P3G: initial 4.5
- pep: initial 5
- phos: initial 0
- pyr: initial 0.1

Reactions
1. v1: ATP + P3G <=> ADP + BPG
   rate = protPGK * ((-VmrPGK) * ADP * BPG / (KpgkADP * KpgkBPG) + VmfPGK * ATP * P3G / (KpgkATP * KpgkP3G)) / ((1 + ADP / KiADP) * (1 + P3G / KpgkP3G * (1 + ATP / KpgkATP) + BPG / KpgkBPG * (1 + ADP / KpgkADP)))
2. v2: ADP + pep <=> ATP + pyr
   rate = kPK * ADP * pep
   EC 2.7.1.40
3. v3: BPG <=> phos + P3G
   rate = kd * BPG

Parameters
KiADP = 1.01661; KpgkADP = 0.374684; KpgkATP = 9.3094; KpgkBPG = 0.00824347; KpgkP3G = 0.567801; VmfPGK = 17.2126; VmrPGK = 37.9603; kPK = 10; kd = 0.736416; protPGK = 0.0034

This is kouril6 (SBML model, repository ICB-DCM/solverstudy).